NES (Homo sapiens): relations recorded in Comparative Toxicogenomics Database
Pathway Commons computed the links between genes from records about chemicals. Many just mean that two genes share a chemical or a treatment in the cited papers.

NES has its expression controlled by FGF2 [PMID 37664457]; IGF1 [PMID 27271280]; INS [PMID 19388005]; NOG [PMID 27188386]; NTF3 [PMID 16996685]; TGFB1 [PMID 30165855].
NES has its state changed by AQP7 [PMID 11972053, 32406909]; AQP9 [PMID 11972053, 19341753, 32406909]; AS3MT [PMID 28537708, 32406909]; CTSL [PMID 23968587, 32406909]; GSTO1 [PMID 16930657, 32406909]; PNP [PMID 12928150, 19248796, 32406909]; SLCO1B1 [PMID 16479312, 32406909].
NES is affected by 17beta-estradiol [PMID 27271280, 30165855]; 2,2',4,4'-Tetrabromodiphenyl ether [PMID 31326446]; 3,3',5,5'-tetrabromobisphenol A [PMID 31326446]; 5-aza-2'-deoxycytidine [PMID 25922126]; 9-cis-retinoic acid [PMID 36805303]; Arsenic [PMID 25922126]; Arsenic Trioxide [PMID 22521957]; BKM120 [PMID 36139627]; Bisphenol B [PMID 34186270]; Copper [PMID 20971185]; FR900359 [PMID 37730182]; Glyphosate [PMID 35485992]; N-methyl-N-nitrosourea [PMID 25922126]; O-methyleugenol [PMID 32234424]; Resveratrol [PMID 18089832, 22692956, 23651583]; S-(1,2-dichlorovinyl)-L-cysteine [PMID 35811015]; Tanshinone I [PMID 16955220]; acrylamide [PMID 32763439, 36328537]; aflatoxin B1 [PMID 22100608]; all-trans-retinoic acid [PMID 16944780, 16996685, 18599177, 25137620, 26272751, 31600526 and 3 more]; aristolochic acid A [PMID 33212167]; arsenite(3-) [PMID 32406909]; benzo[a]pyrene [PMID 21569818, 22228805, 22610609, 27901495, 32234424, 32417428]; bisphenol A [PMID 24090592, 25381574, 25963729, 27271280, 27685785, 28597690 and 10 more]; butanal [PMID 26079696].
NES is affected by cadmium atom [PMID 25922126]; caffeine [PMID 35688186]; cannabidiol [PMID 27918106, 30096889]; cisplatin [PMID 20705681, 21342274]; clozapine [PMID 34122009]; cobalt dichloride [PMID 16772336, 19320972]; colforsin daropate hydrochloride [PMID 34897981]; copper(II) sulfate [PMID 19549813]; coumarin [PMID 35688186]; cyclosporin A [PMID 25562108]; cytarabine [PMID 21198554]; decabromodiphenyl ether [PMID 28597690, 31326446]; dexamethasone [PMID 22048647, 34742744]; dicrotophos [PMID 28302478]; dimethyl sulfoxide [PMID 22105179]; dioxygen [PMID 26516004]; dorsomorphin [PMID 27188386]; eckol [PMID 21514314]; fulvestrant [PMID 31601247]; geldanamycin [PMID 26705709]; ivermectin [PMID 32959892]; lead(0) [PMID 28903495, 37467947]; lipopolysaccharide [PMID 35811015]; melatonin [PMID 16369854, 21269327]; methylmercury chloride [PMID 19651682, 22555245, 28001369].
NES is affected by monocrotophos [PMID 33569802]; paclitaxel [PMID 20705681]; paraquat [PMID 25314302, 32680482]; progesterone [PMID 20726854, 21795739]; quercetin [PMID 22422628]; silver molecular entity [PMID 29703973]; sodium arsenite [PMID 19615344, 23219847, 28370166, 28589171, 34032870]; sotorasib [PMID 36139627]; streptozocin; sulforaphane [PMID 31838189]; sunitinib [PMID 31533062]; temozolomide [PMID 31758290]; testosterone enanthate [PMID 17440010]; thapsigargin [PMID 22378314]; thimerosal [PMID 27188386]; thymoquinone [PMID 31298468]; trametinib [PMID 36139627]; trichostatin A [PMID 24935251, 26272509, 27188386]; triclosan [PMID 30510588]; tunicamycin [PMID 22378314]; urethane [PMID 28818685]; valproic acid [PMID 19651682, 23179753, 23527032, 23562654, 25064622, 25137620 and 3 more]; vorinostat [PMID 26272509, 27188386].
NES is in a complex with G3BP1.